Relations of Homo sapiens CIMAP1A in Comparative Toxicogenomics Database, through Pathway Commons

CIMAP1A is affected by benzo[a]pyrene [PMID 27901495]; bisphenol A [PMID 31601247]; fulvestrant [PMID 31601247]; levonorgestrel [PMID 19074003]; testosterone undecanoate [PMID 19074003]; valproic acid [PMID 29154799].